coproporphyrinogen oxidase
Rhea reaction RHEA:18257

Enzyme classification: EC 1.3.3.3, coproporphyrinogen oxidase
Equation: coproporphyrinogen III + O2 + 2 H(+) = protoporphyrinogen IX + 2 CO2 + 2 H2O
Left side:
- coproporphyrinogen III [coproporphyrinogen III(4−)]: CHEBI:57309; formula C36H40N4O8, charge -4; SMILES Cc1c2[nH]c(c1CCC(=O)[O-])Cc1[nH]c(c(CCC(=O)[O-])c1C)Cc1[nH]c(c(CCC(=O)[O-])c1C)Cc1[nH]c(c(C)c1CCC(=O)[O-])C2
- O2 [dioxygen]: CHEBI:15379; formula O2, charge 0; SMILES O=O
- 2 x H(+) [hydron]: CHEBI:15378; formula H, charge 1; SMILES [H+]
Right side:
- protoporphyrinogen IX [protoporphyrinogen(2−)]: CHEBI:57307; formula C34H38N4O4, charge -2; SMILES C=Cc1c2[nH]c(c1C)Cc1[nH]c(c(CCC(=O)[O-])c1C)Cc1[nH]c(c(C)c1CCC(=O)[O-])Cc1[nH]c(c(C)c1C=C)C2
- 2 x CO2 [carbon dioxide]: CHEBI:16526; formula CO2, charge 0; SMILES O=C=O
- 2 x H2O [water]: CHEBI:15377; formula H2O, charge 0; SMILES O
Reaction SMILES (left to right): CC1=C2CC3=C(C)C(CCC(=O)[O-])=C(CC4=C(CCC(=O)[O-])C(C)=C(CC5=C(CCC(=O)[O-])C(C)=C(CC(=C1CCC(=O)[O-])N2)N5)N4)N3.O=O.[H+].[H+]>>C=CC1=C2CC3=C(C)C(C=C)=C(CC4=C(C)C(CCC(=O)[O-])=C(CC5=C(CCC(=O)[O-])C(C)=C(CC(=C1C)N2)N5)N4)N3.O=C=O.O=C=O.[H]O[H].[H]O[H]
Status: approved, chemically balanced.
Gene Ontology function: GO:0004109 coproporphyrinogen oxidase activity
Cross-references: Reactome R-HSA-189421.3; EcoCyc RXN0-1461; MetaCyc RXN0-1461; KEGG R03220

Enzymes curated in Swiss-Prot (240 proteins, 238 organisms):
- Escherichia coli (strain K12): hemF, Oxygen-dependent coproporphyrinogen-III oxidase (P36553; experimental; PMID:12975365, PMID:13129604)
- Homo sapiens (Human): CPOX, Oxygen-dependent coproporphyrinogen-III oxidase, mitochondrial (P36551; physiological direction left-to-right; experimental; PMID:8159699)
- Rattus norvegicus (Rat): Cpox, Oxygen-dependent coproporphyrinogen-III oxidase, mitochondrial (Q3B7D0; physiological direction left-to-right; experimental; PMID:666752)
- Saccharomyces cerevisiae (strain ATCC 204508 / S288c) (Baker's yeast): HEM13, Oxygen-dependent coproporphyrinogen-III oxidase (P11353; physiological direction left-to-right; experimental; PMID:3516695)
- Synechocystis sp. (strain ATCC 27184 / PCC 6803 / Kazusa): hemF, Oxygen-dependent coproporphyrinogen-III oxidase (P72848; experimental; PMID:20194361)
- Aeromonas hydrophila subsp. hydrophila (strain ATCC 7966 / DSM 30187 / BCRC 13018 / CCUG 14551 / JCM 1027 / KCTC 2358 / NCIMB 9240 / NCTC 8049): hemF, Oxygen-dependent coproporphyrinogen-III oxidase (A0KEX7; by sequence model)
- Aeromonas salmonicida (strain A449): hemF, Oxygen-dependent coproporphyrinogen-III oxidase (A4ST50; by sequence model)
- Agrobacterium fabrum (strain C58 / ATCC 33970) (Agrobacterium tumefaciens (strain C58)): hemF, Oxygen-dependent coproporphyrinogen-III oxidase (Q8UD80; by sequence model)
- Alcanivorax borkumensis (strain ATCC 700651 / DSM 11573 / NCIMB 13689 / SK2): hemF, Oxygen-dependent coproporphyrinogen-III oxidase (Q0VTD7; by sequence model)
- Arabidopsis thaliana (Mouse-ear cress): CPX2, Coproporphyrinogen-III oxidase 2, chloroplastic (Q93Z96); CPX1, Coproporphyrinogen-III oxidase 1, chloroplastic (Q9LR75)
- Aromatoleum aromaticum (strain DSM 19018 / LMG 30748 / EbN1) (Azoarcus sp. (strain EbN1)): hemF, Oxygen-dependent coproporphyrinogen-III oxidase (Q5P7I0; by sequence model)
- Bordetella bronchiseptica (strain ATCC BAA-588 / NCTC 13252 / RB50) (Alcaligenes bronchisepticus): hemF, Oxygen-dependent coproporphyrinogen-III oxidase (Q7WL80; by sequence model)
- Bordetella parapertussis (strain 12822 / ATCC BAA-587 / NCTC 13253): hemF, Oxygen-dependent coproporphyrinogen-III oxidase (Q7W7U0; by sequence model)
- Bordetella pertussis (strain Tohama I / ATCC BAA-589 / NCTC 13251): hemF, Oxygen-dependent coproporphyrinogen-III oxidase (Q7VWE7; by sequence model)
- Bordetella petrii (strain ATCC BAA-461 / DSM 12804 / CCUG 43448 / CIP 107267 / Se-1111R): hemF, Oxygen-dependent coproporphyrinogen-III oxidase (A9ITM7; by sequence model)
- Bradyrhizobium diazoefficiens (strain JCM 10833 / BCRC 13528 / IAM 13628 / NBRC 14792 / USDA 110): hemF, Oxygen-dependent coproporphyrinogen-III oxidase (Q89SC2; by sequence model)
- Brucella abortus (strain 2308): hemF, Oxygen-dependent coproporphyrinogen-III oxidase (Q2YS10; by sequence model)
- Brucella abortus (strain S19): hemF, Oxygen-dependent coproporphyrinogen-III oxidase (B2S710; by sequence model)
- Brucella abortus biovar 1 (strain 9-941): hemF, Oxygen-dependent coproporphyrinogen-III oxidase (Q57BW7; by sequence model)
- Brucella anthropi (strain ATCC 49188 / DSM 6882 / CCUG 24695 / JCM 21032 / LMG 3331 / NBRC 15819 / NCTC 12168 / Alc 37) (Ochrobactrum anthropi): hemF, Oxygen-dependent coproporphyrinogen-III oxidase (A6WZC8; by sequence model)
- Brucella canis (strain ATCC 23365 / NCTC 10854 / RM-666): hemF, Oxygen-dependent coproporphyrinogen-III oxidase (A9M6L4; by sequence model)
- Brucella melitensis biotype 1 (strain ATCC 23456 / CCUG 17765 / NCTC 10094 / 16M): hemF, Oxygen-dependent coproporphyrinogen-III oxidase (P63850; by sequence model)
- Brucella melitensis biotype 2 (strain ATCC 23457): hemF, Oxygen-dependent coproporphyrinogen-III oxidase (C0REI6; by sequence model)
- Brucella suis biovar 1 (strain 1330): hemF, Oxygen-dependent coproporphyrinogen-III oxidase (P63851; by sequence model)
- Burkholderia ambifaria (strain ATCC BAA-244 / DSM 16087 / CCUG 44356 / LMG 19182 / AMMD) (Burkholderia cepacia (strain AMMD)): hemF, Oxygen-dependent coproporphyrinogen-III oxidase (Q0BD83; by sequence model)
- Burkholderia ambifaria (strain MC40-6): hemF, Oxygen-dependent coproporphyrinogen-III oxidase (B1YU52; by sequence model)
- Burkholderia cenocepacia (strain ATCC BAA-245 / DSM 16553 / LMG 16656 / NCTC 13227 / J2315 / CF5610) (Burkholderia cepacia (strain J2315)): hemF, Oxygen-dependent coproporphyrinogen-III oxidase (B4E5R8; by sequence model)
- Burkholderia lata (strain ATCC 17760 / DSM 23089 / LMG 22485 / NCIMB 9086 / R18194 / 383): hemF, Oxygen-dependent coproporphyrinogen-III oxidase (Q39E99; by sequence model)
- Burkholderia mallei (strain ATCC 23344): hemF, Oxygen-dependent coproporphyrinogen-III oxidase (Q62II8; by sequence model)
- Burkholderia mallei (strain NCTC 10229): hemF, Oxygen-dependent coproporphyrinogen-III oxidase (A2S4B5; by sequence model)
- Burkholderia mallei (strain NCTC 10247): hemF, Oxygen-dependent coproporphyrinogen-III oxidase (A3MI45; by sequence model)
- Burkholderia mallei (strain SAVP1): hemF, Oxygen-dependent coproporphyrinogen-III oxidase (A1V2G0; by sequence model)
- Burkholderia multivorans (strain ATCC 17616 / 249): hemF, Oxygen-dependent coproporphyrinogen-III oxidase (A9AJJ8; by sequence model)
- Burkholderia orbicola (strain MC0-3): hemF, Oxygen-dependent coproporphyrinogen-III oxidase (B1JW43; by sequence model)
- Burkholderia pseudomallei (strain 1106a): hemF, Oxygen-dependent coproporphyrinogen-III oxidase (A3NT46; by sequence model)
- Burkholderia pseudomallei (strain 668): hemF, Oxygen-dependent coproporphyrinogen-III oxidase (A3N7F7; by sequence model)
- Burkholderia pseudomallei (strain K96243): hemF, Oxygen-dependent coproporphyrinogen-III oxidase (Q63VT1; by sequence model)
- Caulobacter sp. (strain K31): hemF, Oxygen-dependent coproporphyrinogen-III oxidase (B0T8D1; by sequence model)
- Caulobacter vibrioides (strain ATCC 19089 / CIP 103742 / CB 15) (Caulobacter crescentus): hemF, Oxygen-dependent coproporphyrinogen-III oxidase (Q9AAT8; by sequence model)
- Caulobacter vibrioides (strain NA1000 / CB15N) (Caulobacter crescentus): hemF, Oxygen-dependent coproporphyrinogen-III oxidase (B8GZX1; by sequence model)
- Chelativorans sp. (strain BNC1): hemF, Oxygen-dependent coproporphyrinogen-III oxidase (Q11GB4; by sequence model)
- Chromobacterium violaceum (strain ATCC 12472 / DSM 30191 / JCM 1249 / CCUG 213 / NBRC 12614 / NCIMB 9131 / NCTC 9757 / MK): hemF, Oxygen-dependent coproporphyrinogen-III oxidase (Q7P012; by sequence model)
- Chromohalobacter israelensis (strain ATCC BAA-138 / DSM 3043 / CIP 106854 / NCIMB 13768 / 1H11) (Chromohalobacter salexigens): hemF, Oxygen-dependent coproporphyrinogen-III oxidase (Q1QTJ9; by sequence model)
- Citrobacter koseri (strain ATCC BAA-895 / CDC 4225-83 / SGSC4696): hemF, Oxygen-dependent coproporphyrinogen-III oxidase (A8ADF0; by sequence model)
- Coxiella burnetii (strain Dugway 5J108-111): hemF, Oxygen-dependent coproporphyrinogen-III oxidase (A9KC01; by sequence model)
- Coxiella burnetii (strain RSA 331 / Henzerling II): hemF, Oxygen-dependent coproporphyrinogen-III oxidase (A9NA93; by sequence model)
- Coxiella burnetii (strain RSA 493 / Nine Mile phase I): hemF, Oxygen-dependent coproporphyrinogen-III oxidase (Q83AZ6; by sequence model)
- Cronobacter sakazakii (strain ATCC BAA-894) (Enterobacter sakazakii): hemF, Oxygen-dependent coproporphyrinogen-III oxidase (A7MKX5; by sequence model)
- Dechloromonas aromatica (strain RCB): hemF, Oxygen-dependent coproporphyrinogen-III oxidase (Q479T3; by sequence model)
- Dictyostelium discoideum (Social amoeba): cpox, Oxygen-dependent coproporphyrinogen-III oxidase (Q54IA7; by similarity)
- Drosophila melanogaster (Fruit fly): Coprox, Oxygen-dependent coproporphyrinogen-III oxidase (Q9V3D2)
- Ectopseudomonas mendocina (strain ymp) (Pseudomonas mendocina): hemF, Oxygen-dependent coproporphyrinogen-III oxidase (A4XNB8; by sequence model)
- Enterobacter sp. (strain 638): hemF, Oxygen-dependent coproporphyrinogen-III oxidase (A4WD41; by sequence model)
- Erwinia tasmaniensis (strain DSM 17950 / CFBP 7177 / CIP 109463 / NCPPB 4357 / Et1/99): hemF, Oxygen-dependent coproporphyrinogen-III oxidase (B2VI13; by sequence model)
- Escherichia coli (strain 55989 / EAEC): hemF, Oxygen-dependent coproporphyrinogen-III oxidase (B7LCI0; by sequence model)
- Escherichia coli (strain ATCC 8739 / DSM 1576 / NBRC 3972 / NCIMB 8545 / WDCM 00012 / Crooks): hemF, Oxygen-dependent coproporphyrinogen-III oxidase (B1IWM6; by sequence model)
- Escherichia coli (strain K12 / DH10B): hemF, Oxygen-dependent coproporphyrinogen-III oxidase (B1XAA7; by sequence model)
- Escherichia coli (strain K12 / MC4100 / BW2952): hemF, Oxygen-dependent coproporphyrinogen-III oxidase (C4ZX09; by sequence model)
- Escherichia coli (strain SE11): hemF, Oxygen-dependent coproporphyrinogen-III oxidase (B6I512; by sequence model)
- Escherichia coli (strain SMS-3-5 / SECEC): hemF, Oxygen-dependent coproporphyrinogen-III oxidase (B1LMN0; by sequence model)
- Escherichia coli O127:H6 (strain E2348/69 / EPEC): hemF, Oxygen-dependent coproporphyrinogen-III oxidase (B7UGD5; by sequence model)
- Escherichia coli O139:H28 (strain E24377A / ETEC): hemF, Oxygen-dependent coproporphyrinogen-III oxidase (A7ZPN6; by sequence model)
- Escherichia coli O157:H7: hemF, Oxygen-dependent coproporphyrinogen-III oxidase (Q8XBI4; by sequence model)
- Escherichia coli O157:H7 (strain EC4115 / EHEC): hemF, Oxygen-dependent coproporphyrinogen-III oxidase (B5YZY1; by sequence model)
- Escherichia coli O17:K52:H18 (strain UMN026 / ExPEC): hemF, Oxygen-dependent coproporphyrinogen-III oxidase (B7N626; by sequence model)
- Escherichia coli O1:K1 / APEC: hemF, Oxygen-dependent coproporphyrinogen-III oxidase (A1ADV0; by sequence model)
- Escherichia coli O45:K1 (strain S88 / ExPEC): hemF, Oxygen-dependent coproporphyrinogen-III oxidase (B7MHT7; by sequence model)
- Escherichia coli O6:H1 (strain CFT073 / ATCC 700928 / UPEC): hemF, Oxygen-dependent coproporphyrinogen-III oxidase (Q8FFA3; by sequence model)
- Escherichia coli O6:K15:H31 (strain 536 / UPEC): hemF, Oxygen-dependent coproporphyrinogen-III oxidase (Q0TF33; by sequence model)
- Escherichia coli O7:K1 (strain IAI39 / ExPEC): hemF, Oxygen-dependent coproporphyrinogen-III oxidase (B7NPX2; by sequence model)
- Escherichia coli O8 (strain IAI1): hemF, Oxygen-dependent coproporphyrinogen-III oxidase (B7M6U5; by sequence model)
- Escherichia coli O81 (strain ED1a): hemF, Oxygen-dependent coproporphyrinogen-III oxidase (B7MY86; by sequence model)
- Escherichia coli O9:H4 (strain HS): hemF, Oxygen-dependent coproporphyrinogen-III oxidase (A8A2T4; by sequence model)
- Escherichia fergusonii (strain ATCC 35469 / DSM 13698 / CCUG 18766 / IAM 14443 / JCM 21226 / LMG 7866 / NBRC 102419 / NCTC 12128 / CDC 0568-73): hemF, Oxygen-dependent coproporphyrinogen-III oxidase (B7LKJ9; by sequence model)
- Francisella philomiragia subsp. philomiragia (strain ATCC 25017 / CCUG 19701 / FSC 153 / O#319-036): hemF, Oxygen-dependent coproporphyrinogen-III oxidase (B0U151; by sequence model)
- Francisella tularensis subsp. holarctica (strain FTNF002-00 / FTA): hemF, Oxygen-dependent coproporphyrinogen-III oxidase (A7NC51; by sequence model)
- Francisella tularensis subsp. holarctica (strain LVS): hemF, Oxygen-dependent coproporphyrinogen-III oxidase (Q2A3H9; by sequence model)
- Francisella tularensis subsp. holarctica (strain OSU18): hemF, Oxygen-dependent coproporphyrinogen-III oxidase (Q0BLZ2; by sequence model)
- Francisella tularensis subsp. mediasiatica (strain FSC147): hemF, Oxygen-dependent coproporphyrinogen-III oxidase (B2SGG9; by sequence model)
- Francisella tularensis subsp. novicida (strain ATCC 15482 / CCUG 33449 / U112): hemF, Oxygen-dependent coproporphyrinogen-III oxidase (A0Q6H6; by sequence model)
- Francisella tularensis subsp. tularensis (strain FSC 198): hemF, Oxygen-dependent coproporphyrinogen-III oxidase (Q14HF0; by sequence model)
- Francisella tularensis subsp. tularensis (strain SCHU S4 / Schu 4): hemF, Oxygen-dependent coproporphyrinogen-III oxidase (Q5NFZ8; by sequence model)
- Francisella tularensis subsp. tularensis (strain WY96-3418): hemF, Oxygen-dependent coproporphyrinogen-III oxidase (A4IY09; by sequence model)
- Gillisella ampelina (strain ATCC BAA-846 / DSM 112012 / S4) (Agrobacterium vitis): hemF, Oxygen-dependent coproporphyrinogen-III oxidase (B9JZ61; by sequence model)
- Gloeobacter violaceus (strain ATCC 29082 / PCC 7421): hemF, Oxygen-dependent coproporphyrinogen-III oxidase (Q7NEK3; by sequence model)
- Glycine max (Soybean) (Glycine hispida): CPX, Oxygen-dependent coproporphyrinogen-III oxidase, chloroplastic (P35055)
- Hordeum vulgare (Barley): CPX, Oxygen-dependent coproporphyrinogen-III oxidase, chloroplastic (Q42840)
- Idiomarina loihiensis (strain ATCC BAA-735 / DSM 15497 / L2-TR): hemF, Oxygen-dependent coproporphyrinogen-III oxidase (Q5QXJ4; by sequence model)
- Klebsiella pneumoniae subsp. pneumoniae (strain ATCC 700721 / MGH 78578): hemF, Oxygen-dependent coproporphyrinogen-III oxidase (A6TC68; by sequence model)
- Klebsiella variicola (strain 342) (Klebsiella pneumoniae): hemF, Oxygen-dependent coproporphyrinogen-III oxidase (B5XVR1; by sequence model)
- Legionella pneumophila (strain Corby): hemF, Oxygen-dependent coproporphyrinogen-III oxidase (A5IBB3; by sequence model)
- Legionella pneumophila (strain Lens): hemF, Oxygen-dependent coproporphyrinogen-III oxidase (Q5WX75; by sequence model)
- Legionella pneumophila (strain Paris): hemF, Oxygen-dependent coproporphyrinogen-III oxidase (Q5X5U7; by sequence model)
- Legionella pneumophila subsp. pneumophila (strain Philadelphia 1 / ATCC 33152 / DSM 7513): hemF, Oxygen-dependent coproporphyrinogen-III oxidase (Q5ZW72; by sequence model)
- Leishmania major: LMAJ006828, Oxygen-dependent coproporphyrinogen-III oxidase (P84155; curator inference)
- Methylobacillus flagellatus (strain ATCC 51484 / DSM 6875 / VKM B-1610 / KT): hemF, Oxygen-dependent coproporphyrinogen-III oxidase (Q1H4H0; by sequence model)
- Methylococcus capsulatus (strain ATCC 33009 / NCIMB 11132 / Bath): hemF, Oxygen-dependent coproporphyrinogen-III oxidase (Q603L4; by sequence model)
- Mus musculus (Mouse): Cpox, Oxygen-dependent coproporphyrinogen-III oxidase, mitochondrial (P36552; physiological direction left-to-right; curator inference; PMID:8407975)
- Nicotiana tabacum (Common tobacco): CPX, Oxygen-dependent coproporphyrinogen-III oxidase, chloroplastic (Q42946)
- Nitrosomonas europaea (strain ATCC 19718 / CIP 103999 / KCTC 2705 / NBRC 14298): hemF, Oxygen-dependent coproporphyrinogen-III oxidase (Q82TL0; by sequence model)
- Nitrosomonas eutropha (strain DSM 101675 / C91 / Nm57): hemF, Oxygen-dependent coproporphyrinogen-III oxidase (Q0AEP6; by sequence model)
- Nostoc sp. (strain PCC 7120 / SAG 25.82 / UTEX 2576): hemF2, Coproporphyrinogen-III oxidase, aerobic 2 (Q8YX58; by sequence model); hemF1, Coproporphyrinogen-III oxidase, aerobic 1 (Q8YZ37; by sequence model)
- Oryza sativa subsp. japonica (Rice): CPX, Oxygen-dependent coproporphyrinogen-III oxidase, chloroplastic (Q7XPL2)
- Paraburkholderia phytofirmans (strain DSM 17436 / LMG 22146 / PsJN) (Burkholderia phytofirmans): hemF, Oxygen-dependent coproporphyrinogen-III oxidase (B2T2A3; by sequence model)
- Paraburkholderia xenovorans (strain LB400): hemF, Oxygen-dependent coproporphyrinogen-III oxidase (Q142L8; by sequence model)
- Parasynechococcus marenigrum (strain WH8102): hemF, Oxygen-dependent coproporphyrinogen-III oxidase (Q7U4M7; by sequence model)
- Pectobacterium atrosepticum (strain SCRI 1043 / ATCC BAA-672) (Erwinia carotovora subsp. atroseptica): hemF, Oxygen-dependent coproporphyrinogen-III oxidase (Q6D8U8; by sequence model)
- Pectobacterium carotovorum subsp. carotovorum (strain PC1): hemF, Oxygen-dependent coproporphyrinogen-III oxidase (C6D9M5; by sequence model)
- Photobacterium profundum (strain SS9): hemF, Oxygen-dependent coproporphyrinogen-III oxidase (Q6LLK0; by sequence model)
- Photorhabdus laumondii subsp. laumondii (strain DSM 15139 / CIP 105565 / TT01) (Photorhabdus luminescens subsp. laumondii): hemF, Oxygen-dependent coproporphyrinogen-III oxidase (Q7N6Z9; by sequence model)
- Polaromonas naphthalenivorans (strain CJ2): hemF, Oxygen-dependent coproporphyrinogen-III oxidase (A1VN15; by sequence model)
- Polaromonas sp. (strain JS666 / ATCC BAA-500): hemF, Oxygen-dependent coproporphyrinogen-III oxidase (Q12C42; by sequence model)
- Prochlorococcus marinus (strain AS9601): hemF, Oxygen-dependent coproporphyrinogen-III oxidase (A2BTG1; by sequence model)
- Prochlorococcus marinus (strain MIT 9215): hemF, Oxygen-dependent coproporphyrinogen-III oxidase (A8G786; by sequence model)
- Prochlorococcus marinus (strain MIT 9301): hemF, Oxygen-dependent coproporphyrinogen-III oxidase (A3PF71; by sequence model)
- Prochlorococcus marinus (strain MIT 9312): hemF, Oxygen-dependent coproporphyrinogen-III oxidase (Q318G0; by sequence model)
- Prochlorococcus marinus (strain MIT 9313): hemF, Oxygen-dependent coproporphyrinogen-III oxidase (Q7V568; by sequence model)
- Prochlorococcus marinus (strain MIT 9515): hemF, Oxygen-dependent coproporphyrinogen-III oxidase (A2BYW5; by sequence model)
- Prochlorococcus marinus (strain NATL1A): hemF, Oxygen-dependent coproporphyrinogen-III oxidase (A2C524; by sequence model)
- Prochlorococcus marinus (strain NATL2A): hemF, Oxygen-dependent coproporphyrinogen-III oxidase (Q46IN4; by sequence model)
- Prochlorococcus marinus (strain SARG / CCMP1375 / SS120): hemF, Oxygen-dependent coproporphyrinogen-III oxidase (Q7V9T7; by sequence model)
- Prochlorococcus marinus subsp. pastoris (strain CCMP1986 / NIES-2087 / MED4): hemF, Oxygen-dependent coproporphyrinogen-III oxidase (Q7UZS3; by sequence model)
- Proteus mirabilis (strain HI4320): hemF, Oxygen-dependent coproporphyrinogen-III oxidase (B4EZS7; by sequence model)
- Pseudomonas aeruginosa (strain ATCC 15692 / DSM 22644 / CIP 104116 / JCM 14847 / LMG 12228 / 1C / PRS 101 / PAO1): hemF, Oxygen-dependent coproporphyrinogen-III oxidase (P43898; by sequence model)
- Pseudomonas aeruginosa (strain LESB58): hemF, Oxygen-dependent coproporphyrinogen-III oxidase (B7V0Q9; by sequence model)
- Pseudomonas aeruginosa (strain UCBPP-PA14): hemF, Oxygen-dependent coproporphyrinogen-III oxidase (Q02V57; by sequence model)
- Pseudomonas entomophila (strain DSM 28517 / CCUG 61470 / CECT 7985 / L48): hemF, Oxygen-dependent coproporphyrinogen-III oxidase (Q1I2G6; by sequence model)
- Pseudomonas fluorescens (strain ATCC BAA-477 / NRRL B-23932 / Pf-5): hemF, Oxygen-dependent coproporphyrinogen-III oxidase (Q4KKQ4; by sequence model)
- Pseudomonas fluorescens (strain Pf0-1): hemF, Oxygen-dependent coproporphyrinogen-III oxidase (Q3KKE0; by sequence model)
- Pseudomonas fluorescens (strain SBW25): hemF, Oxygen-dependent coproporphyrinogen-III oxidase (C3K4I0; by sequence model)
- Pseudomonas paraeruginosa (strain DSM 24068 / PA7) (Pseudomonas aeruginosa (strain PA7)): hemF, Oxygen-dependent coproporphyrinogen-III oxidase (A6UX86; by sequence model)
- Pseudomonas putida (strain ATCC 47054 / DSM 6125 / CFBP 8728 / NCIMB 11950 / KT2440): hemF, Oxygen-dependent coproporphyrinogen-III oxidase (Q88RQ6; by sequence model)
- Pseudomonas putida (strain ATCC 700007 / DSM 6899 / JCM 31910 / BCRC 17059 / LMG 24140 / F1): hemF, Oxygen-dependent coproporphyrinogen-III oxidase (A5VWK4; by sequence model)
- Pseudomonas putida (strain GB-1): hemF, Oxygen-dependent coproporphyrinogen-III oxidase (B0KF35; by sequence model)
- Pseudomonas putida (strain W619): hemF, Oxygen-dependent coproporphyrinogen-III oxidase (B1J4A2; by sequence model)
- Pseudomonas savastanoi pv. phaseolicola (strain 1448A / Race 6) (Pseudomonas syringae pv. phaseolicola (strain 1448A / Race 6)): hemF, Oxygen-dependent coproporphyrinogen-III oxidase (Q48QH6; by sequence model)
- Pseudomonas syringae pv. syringae (strain B728a): hemF, Oxygen-dependent coproporphyrinogen-III oxidase (Q500S4; by sequence model)
- Pseudomonas syringae pv. tomato (strain ATCC BAA-871 / DC3000): hemF, Oxygen-dependent coproporphyrinogen-III oxidase (Q88B49; by sequence model)
- Ralstonia nicotianae (strain ATCC BAA-1114 / GMI1000) (Ralstonia solanacearum): hemF, Oxygen-dependent coproporphyrinogen-III oxidase (Q8XXC3; by sequence model)
- Ralstonia pickettii (strain 12J): hemF, Oxygen-dependent coproporphyrinogen-III oxidase (B2U8Z4; by sequence model)
- Rhizobium etli (strain ATCC 51251 / DSM 11541 / JCM 21823 / NBRC 15573 / CFN 42): hemF, Oxygen-dependent coproporphyrinogen-III oxidase (Q2K5S3; by sequence model)
- Rhizobium etli (strain CIAT 652): hemF, Oxygen-dependent coproporphyrinogen-III oxidase (B3PV29; by sequence model)
- Rhizobium johnstonii (strain DSM 114642 / LMG 32736 / 3841) (Rhizobium leguminosarum bv. viciae): hemF, Oxygen-dependent coproporphyrinogen-III oxidase (Q1MDJ5; by sequence model)
- Rhizobium leguminosarum bv. trifolii (strain WSM2304): hemF, Oxygen-dependent coproporphyrinogen-III oxidase (B5ZY73; by sequence model)
- Rhizobium meliloti (strain 1021) (Ensifer meliloti) (Sinorhizobium meliloti): hemF, Oxygen-dependent coproporphyrinogen-III oxidase (Q92PD8; by sequence model)
- Rhizobium rhizogenes (strain K84 / ATCC BAA-868) (Agrobacterium radiobacter): hemF, Oxygen-dependent coproporphyrinogen-III oxidase (B9J7B2; by sequence model)
- Rickettsia africae (strain ESF-5): hemF, Oxygen-dependent coproporphyrinogen-III oxidase (C3PM25; by sequence model)
- Rickettsia akari (strain Hartford): hemF, Oxygen-dependent coproporphyrinogen-III oxidase (A8GQB7; by sequence model)
- Rickettsia bellii (strain OSU 85-389): hemF, Oxygen-dependent coproporphyrinogen-III oxidase (A8GY81; by sequence model)
- Rickettsia bellii (strain RML369-C): hemF, Oxygen-dependent coproporphyrinogen-III oxidase (Q1RGQ3; by sequence model)
- Rickettsia conorii (strain ATCC VR-613 / Malish 7): hemF, Oxygen-dependent coproporphyrinogen-III oxidase (Q92FV8; by sequence model)
- Rickettsia felis (strain ATCC VR-1525 / URRWXCal2) (Rickettsia azadi): hemF, Oxygen-dependent coproporphyrinogen-III oxidase (Q4UJP2; by sequence model)
- Rickettsia peacockii (strain Rustic): hemF, Oxygen-dependent coproporphyrinogen-III oxidase (C4K2Y8; by sequence model)
- Rickettsia prowazekii (strain Madrid E): hemF, Oxygen-dependent coproporphyrinogen-III oxidase (Q9ZC86; by sequence model)
- Rickettsia rickettsii (strain Iowa): hemF, Oxygen-dependent coproporphyrinogen-III oxidase (B0BVQ3; by sequence model)
- Rickettsia rickettsii (strain Sheila Smith): hemF, Oxygen-dependent coproporphyrinogen-III oxidase (A8GU63; by sequence model)
- Rickettsia typhi (strain ATCC VR-144 / Wilmington): hemF, Oxygen-dependent coproporphyrinogen-III oxidase (Q68VN1; by sequence model)
- Saccharophagus degradans (strain 2-40 / ATCC 43961 / DSM 17024): hemF, Oxygen-dependent coproporphyrinogen-III oxidase (Q21PU0; by sequence model)
- Salmonella agona (strain SL483): hemF, Oxygen-dependent coproporphyrinogen-III oxidase (B5F0I0; by sequence model)
- Salmonella arizonae (strain ATCC BAA-731 / CDC346-86 / RSK2980): hemF, Oxygen-dependent coproporphyrinogen-III oxidase (A9MID0; by sequence model)
- Salmonella choleraesuis (strain SC-B67): hemF, Oxygen-dependent coproporphyrinogen-III oxidase (Q57LQ6; by sequence model)
- Salmonella dublin (strain CT_02021853): hemF, Oxygen-dependent coproporphyrinogen-III oxidase (B5FQE4; by sequence model)
- Salmonella enteritidis PT4 (strain P125109): hemF, Oxygen-dependent coproporphyrinogen-III oxidase (B5R4G0; by sequence model)
- Salmonella gallinarum (strain 287/91 / NCTC 13346): hemF, Oxygen-dependent coproporphyrinogen-III oxidase (B5RCS3; by sequence model)
- Salmonella heidelberg (strain SL476): hemF, Oxygen-dependent coproporphyrinogen-III oxidase (B4TCI1; by sequence model)
- Salmonella newport (strain SL254): hemF, Oxygen-dependent coproporphyrinogen-III oxidase (B4T0I0; by sequence model)
- Salmonella paratyphi A (strain AKU_12601): hemF, Oxygen-dependent coproporphyrinogen-III oxidase (B5BB50; by sequence model)
- Salmonella paratyphi A (strain ATCC 9150 / SARB42): hemF, Oxygen-dependent coproporphyrinogen-III oxidase (Q5PI28; by sequence model)
- Salmonella paratyphi B (strain ATCC BAA-1250 / SPB7): hemF, Oxygen-dependent coproporphyrinogen-III oxidase (A9N336; by sequence model)
- Salmonella paratyphi C (strain RKS4594): hemF, Oxygen-dependent coproporphyrinogen-III oxidase (C0PZ88; by sequence model)
- Salmonella schwarzengrund (strain CVM19633): hemF, Oxygen-dependent coproporphyrinogen-III oxidase (B4TR28; by sequence model)
- Salmonella typhi: hemF, Oxygen-dependent coproporphyrinogen-III oxidase (Q8Z4U8; by sequence model)
- Salmonella typhimurium (strain LT2 / SGSC1412 / ATCC 700720): hemF, Oxygen-dependent coproporphyrinogen-III oxidase (P33771; by sequence model)
- Schizosaccharomyces pombe (strain 972 / ATCC 24843) (Fission yeast): hem13, Probable oxygen-dependent coproporphyrinogen-III oxidase (Q9UTE2)
- Serratia proteamaculans (strain 568): hemF, Oxygen-dependent coproporphyrinogen-III oxidase (A8GHH2; by sequence model)
- Shewanella amazonensis (strain ATCC BAA-1098 / SB2B): hemF, Oxygen-dependent coproporphyrinogen-III oxidase (A1S1K6; by sequence model)
- Shewanella baltica (strain OS155 / ATCC BAA-1091): hemF, Oxygen-dependent coproporphyrinogen-III oxidase (A3CYL1; by sequence model)
- Shewanella baltica (strain OS185): hemF, Oxygen-dependent coproporphyrinogen-III oxidase (A6WHB7; by sequence model)
- Shewanella baltica (strain OS223): hemF, Oxygen-dependent coproporphyrinogen-III oxidase (B8E3K7; by sequence model)
- Shewanella denitrificans (strain OS217 / ATCC BAA-1090 / DSM 15013): hemF, Oxygen-dependent coproporphyrinogen-III oxidase (Q12T99; by sequence model)
- Shewanella halifaxensis (strain HAW-EB4): hemF, Oxygen-dependent coproporphyrinogen-III oxidase (B0TLD7; by sequence model)
- Shewanella oneidensis (strain ATCC 700550 / JCM 31522 / CIP 106686 / LMG 19005 / NCIMB 14063 / MR-1): hemF, Oxygen-dependent coproporphyrinogen-III oxidase (Q8EKQ2; by sequence model)
- Shewanella pealeana (strain ATCC 700345 / ANG-SQ1): hemF, Oxygen-dependent coproporphyrinogen-III oxidase (A8GYI0; by sequence model)
- Shewanella piezotolerans (strain WP3 / JCM 13877): hemF, Oxygen-dependent coproporphyrinogen-III oxidase (B8CHB9; by sequence model)
- Shewanella putrefaciens (strain CN-32 / ATCC BAA-453): hemF, Oxygen-dependent coproporphyrinogen-III oxidase (A4Y1D3; by sequence model)
- Shewanella sediminis (strain HAW-EB3): hemF, Oxygen-dependent coproporphyrinogen-III oxidase (A8FP82; by sequence model)
- Shewanella sp. (strain ANA-3): hemF, Oxygen-dependent coproporphyrinogen-III oxidase (A0KR67; by sequence model)
- Shewanella sp. (strain MR-4): hemF, Oxygen-dependent coproporphyrinogen-III oxidase (Q0HPA0; by sequence model)
- Shewanella sp. (strain MR-7): hemF, Oxygen-dependent coproporphyrinogen-III oxidase (Q0I0R6; by sequence model)
- Shewanella sp. (strain W3-18-1): hemF, Oxygen-dependent coproporphyrinogen-III oxidase (A1RDY8; by sequence model)
- Shewanella woodyi (strain ATCC 51908 / MS32): hemF, Oxygen-dependent coproporphyrinogen-III oxidase (B1KCX1; by sequence model)
- Shigella boydii serotype 18 (strain CDC 3083-94 / BS512): hemF, Oxygen-dependent coproporphyrinogen-III oxidase (B2TX24; by sequence model)
- Shigella boydii serotype 4 (strain Sb227): hemF, Oxygen-dependent coproporphyrinogen-III oxidase (Q31Y44; by sequence model)
- Shigella dysenteriae serotype 1 (strain Sd197): hemF, Oxygen-dependent coproporphyrinogen-III oxidase (Q32DB7; by sequence model)
- Shigella flexneri: hemF, Oxygen-dependent coproporphyrinogen-III oxidase (Q83QN1; by sequence model)
- Shigella flexneri serotype 5b (strain 8401): hemF, Oxygen-dependent coproporphyrinogen-III oxidase (Q0T273; by sequence model)
- Shigella sonnei (strain Ss046): hemF, Oxygen-dependent coproporphyrinogen-III oxidase (Q3YZA7; by sequence model)
- Sinorhizobium medicae (strain WSM419) (Ensifer medicae): hemF, Oxygen-dependent coproporphyrinogen-III oxidase (A6U9R1; by sequence model)
- Sodalis glossinidius (strain morsitans): hemF, Oxygen-dependent coproporphyrinogen-III oxidase (Q2NS88; by sequence model)
- Stenotrophomonas maltophilia (strain K279a): hemF, Oxygen-dependent coproporphyrinogen-III oxidase (B2FND0; by sequence model)
- Stenotrophomonas maltophilia (strain R551-3): hemF, Oxygen-dependent coproporphyrinogen-III oxidase (B4SNL7; by sequence model)
- Stutzerimonas stutzeri (strain A1501) (Pseudomonas stutzeri): hemF, Oxygen-dependent coproporphyrinogen-III oxidase (A4VFI3; by sequence model)
- Synechococcus sp. (strain ATCC 27144 / PCC 6301 / SAUG 1402/1) (Anacystis nidulans): hemF, Oxygen-dependent coproporphyrinogen-III oxidase (Q5N3S5; by sequence model)
- Synechococcus sp. (strain CC9605): hemF, Oxygen-dependent coproporphyrinogen-III oxidase (Q3AMK3; by sequence model)
- Synechococcus sp. (strain CC9902): hemF, Oxygen-dependent coproporphyrinogen-III oxidase (Q3AWA8; by sequence model)
- Thermosynechococcus vestitus (strain NIES-2133 / IAM M-273 / BP-1): hemF, Oxygen-dependent coproporphyrinogen-III oxidase (Q8DL15; by sequence model)
- Thioalkalivibrio sulfidiphilus (strain HL-EbGR7): hemF, Oxygen-dependent coproporphyrinogen-III oxidase (B8GTF9; by sequence model)
- Variovorax paradoxus (strain S110): hemF, Oxygen-dependent coproporphyrinogen-III oxidase (C5CLQ3; by sequence model)
- Vibrio atlanticus (strain LGP32) (Vibrio splendidus (strain Mel32)): hemF, Oxygen-dependent coproporphyrinogen-III oxidase (B7VMW3; by sequence model)
- Vibrio campbellii (strain ATCC BAA-1116): hemF, Oxygen-dependent coproporphyrinogen-III oxidase (A7N128; by sequence model)
- Vibrio cholerae serotype O1 (strain ATCC 39315 / El Tor Inaba N16961): hemF, Oxygen-dependent coproporphyrinogen-III oxidase (Q9KVT4; by sequence model)
- Vibrio cholerae serotype O1 (strain ATCC 39541 / Classical Ogawa 395 / O395): hemF, Oxygen-dependent coproporphyrinogen-III oxidase (A5F4C4; by sequence model)
- Vibrio cholerae serotype O1 (strain M66-2): hemF, Oxygen-dependent coproporphyrinogen-III oxidase (C3LPC8; by sequence model)
- Vibrio parahaemolyticus serotype O3:K6 (strain RIMD 2210633): hemF, Oxygen-dependent coproporphyrinogen-III oxidase (Q87KE3; by sequence model)
- Vibrio vulnificus (strain CMCP6): hemF, Oxygen-dependent coproporphyrinogen-III oxidase (Q8DDD5; by sequence model)
- Vibrio vulnificus (strain YJ016): hemF, Oxygen-dependent coproporphyrinogen-III oxidase (Q7MGL4; by sequence model)
- Wigglesworthia glossinidia brevipalpis: hemF, Oxygen-dependent coproporphyrinogen-III oxidase (Q8D1X2; by sequence model)
- Xanthomonas campestris pv. campestris (strain 8004): hemF, Oxygen-dependent coproporphyrinogen-III oxidase (Q4UP76; by sequence model)
- Xanthomonas campestris pv. campestris (strain ATCC 33913 / DSM 3586 / NCPPB 528 / LMG 568 / P 25): hemF, Oxygen-dependent coproporphyrinogen-III oxidase (Q8P3Q0; by sequence model)
- Xanthomonas campestris pv. campestris (strain B100): hemF, Oxygen-dependent coproporphyrinogen-III oxidase (B0RYP5; by sequence model)
- Xanthomonas citri pv. citri (strain 306): hemF, Oxygen-dependent coproporphyrinogen-III oxidase (Q8PF76; by sequence model)
- Xanthomonas euvesicatoria pv. vesicatoria (strain 85-10) (Xanthomonas campestris pv. vesicatoria): hemF, Oxygen-dependent coproporphyrinogen-III oxidase (Q3BMT4; by sequence model)
- Xanthomonas oryzae pv. oryzae (strain KACC10331 / KXO85): hemF, Oxygen-dependent coproporphyrinogen-III oxidase (Q5GUY0; by sequence model)
- Xanthomonas oryzae pv. oryzae (strain MAFF 311018): hemF, Oxygen-dependent coproporphyrinogen-III oxidase (Q2NY70; by sequence model)
- Xanthomonas oryzae pv. oryzae (strain PXO99A): hemF, Oxygen-dependent coproporphyrinogen-III oxidase (B2SK75; by sequence model)
- Xylella fastidiosa (strain 9a5c): hemF, Oxygen-dependent coproporphyrinogen-III oxidase (Q9PHC7; by sequence model)
- Xylella fastidiosa (strain M12): hemF, Oxygen-dependent coproporphyrinogen-III oxidase (B0U1G5; by sequence model)
- Xylella fastidiosa (strain Temecula1 / ATCC 700964): hemF, Oxygen-dependent coproporphyrinogen-III oxidase (Q87FB2; by sequence model)
- Yersinia enterocolitica serotype O:8 / biotype 1B (strain NCTC 13174 / 8081): hemF, Oxygen-dependent coproporphyrinogen-III oxidase (A1JL37; by sequence model)
- Yersinia pestis: hemF, Oxygen-dependent coproporphyrinogen-III oxidase (Q8ZCF9; by sequence model)
- Yersinia pestis (strain Pestoides F): hemF, Oxygen-dependent coproporphyrinogen-III oxidase (A4TMK2; by sequence model)
- Yersinia pestis bv. Antiqua (strain Angola): hemF, Oxygen-dependent coproporphyrinogen-III oxidase (A9QZK6; by sequence model)
- Yersinia pestis bv. Antiqua (strain Antiqua): hemF, Oxygen-dependent coproporphyrinogen-III oxidase (Q1C5T7; by sequence model)
- Yersinia pestis bv. Antiqua (strain Nepal516): hemF, Oxygen-dependent coproporphyrinogen-III oxidase (Q1CJZ7; by sequence model)
- Yersinia pseudotuberculosis serotype I (strain IP32953): hemF, Oxygen-dependent coproporphyrinogen-III oxidase (Q668I6; by sequence model)
- Yersinia pseudotuberculosis serotype IB (strain PB1/+): hemF, Oxygen-dependent coproporphyrinogen-III oxidase (B2K962; by sequence model)
- Yersinia pseudotuberculosis serotype O:1b (strain IP 31758): hemF, Oxygen-dependent coproporphyrinogen-III oxidase (A7FG82; by sequence model)
- Yersinia pseudotuberculosis serotype O:3 (strain YPIII): hemF, Oxygen-dependent coproporphyrinogen-III oxidase (B1JSJ6; by sequence model)

Literature: PMID:5881662, PMID:8407975, PMID:8955072
